RHEA:51224: L-cysteine S-thiosulfotransferase

Enzyme classification: EC 2.8.5.2, L-cysteine S-thiosulfotransferase
Equation: S-sulfanyl-L-cysteinyl-[SoxY protein] + thiosulfate + 2 Fe(III)-[cytochrome c] = S-(2-sulfodisulfanyl)-L-cysteinyl-[SoxY protein] + 2 Fe(II)-[cytochrome c] + 2 H(+)
Participants:
- S-sulfanyl-L-cysteinyl-[SoxY protein]: GENERIC:14689; reactive part S-sulfanyl-L-cysteine residue (CHEBI:61963)
- thiosulfate [trioxidosulfanidosulfate(1−)]: CHEBI:33542; formula HO3S2, charge -1; SMILES O=S(=O)([O-])S
- 2 x Fe(III)-[cytochrome c]: GENERIC:14399; reactive part Fe(3+) (CHEBI:29034)
- S-(2-sulfodisulfanyl)-L-cysteinyl-[SoxY protein]: GENERIC:14690; reactive part an S-(2-sulfodisulfanyl)-L-cysteine residue (CHEBI:140664)
- 2 x Fe(II)-[cytochrome c]: GENERIC:10350; reactive part Fe(2+) (CHEBI:29033)
- 2 x H(+) [hydron]: CHEBI:15378; formula H, charge 1; SMILES [H+]
Reaction SMILES (left to right): *N[C@@H](CSS)C(*)=O.[H]SS(=O)(=O)[O-].[Fe+3].[Fe+3]>>*N[C@@H](CSSSS(=O)(=O)[O-])C(*)=O.[Fe+2].[Fe+2].[H+].[H+]
Status: approved, chemically balanced.
Cross-references: MetaCyc RXN-18796

Enzymes curated in Swiss-Prot (10 proteins, 9 organisms):
- Ancylobacter novellus (strain ATCC 8093 / DSM 506 / JCM 20403 / CCM 1077 / IAM 12100 / NBRC 12443 / NCIMB 10456) (Starkeya novella): soxA, L-cysteine S-thiosulfotransferase subunit SoxA (D7A6E5; experimental; PMID:14645228, PMID:18552405, PMID:21592966)
- Chlorobaculum tepidum (strain ATCC 49652 / DSM 12025 / NBRC 103806 / TLS) (Chlorobium tepidum): soxA, L-cysteine S-thiosulfotransferase subunit SoxA (Q8KDM7; experimental; PMID:18641134)
- Hydrogenobacter thermophilus (strain DSM 6534 / IAM 12695 / TK-6): soxA1, L-cysteine S-thiosulfotransferase subunit SoxA (D3DJG4; experimental; PMID:20378963); soxA2, L-cysteine S-thiosulfotransferase subunit SoxA (D3DJG5; experimental; PMID:20378963)
- Hydrogenophilus thermoluteolus (Pseudomonas hydrogenothermophila): soxA, L-cysteine S-thiosulfotransferase subunit SoxA (Q08IS0; experimental; PMID:17516047)
- Paracoccus pantotrophus (Thiosphaera pantotropha): soxA, L-cysteine S-thiosulfotransferase subunit SoxA (O33434; experimental; PMID:10940005)
- Pseudaminobacter salicylatoxidans: soxA, L-cysteine S-thiosulfotransferase subunit SoxA (Q9K4M4; experimental; PMID:10894738)
- Rhodovulum sulfidophilum (Rhodobacter sulfidophilus): soxA, L-cysteine S-thiosulfotransferase subunit SoxA (Q939U1; experimental; PMID:11567011)
- Allochromatium vinosum (Chromatium vinosum): soxA, L-cysteine S-thiosulfotransferase subunit SoxA (Q1W3E4; by similarity)
- Chlorobaculum thiosulfatiphilum (Chlorobium limicola f.sp. thiosulfatophilum): soxA, L-cysteine S-thiosulfotransferase subunit SoxA (Q8RLX0; by similarity)

Literature: PMID:10940005, PMID:12147345, PMID:12411478, PMID:11523998, PMID:28257465, PMID:16995898, PMID:16297640
